BMPR1B mutation
KEGG variant 658v1, Homo sapiens
Type: Loss of function
Gene: BMPR1B  bone morphogenetic protein receptor type 1B

## Variations
* mutations; OmimVar: 603248

## Networks
* TGFB signaling (nt06507)

## Diseases
* Brachydactyly (H00482)
* Acromesomelic dysplasia (H02543)

## References
* Sanchez-Duffhues G et al. Bone morphogenetic protein receptors: Structure, function and targeting by selective small molecule kinase inhibitors. Bone 138:115472 (2020) PMID:32522605
